LRRC3 (leucine rich repeat containing 3)
Signalling relations curated in SPIKE. Organism: Homo sapiens.

- Interacts with: NCK1 [PMID 17474147]